Gautam2020-Metabolic network of Thermotoga sp. Strain RQ7 (BioModels BIOMD0000001092): Tetracycline biosynthesis
Organism: Thermotoga sp. RQ7
1 reaction and 2 genes.
The model assigns no subsystems; reactions are grouped by the KEGG pathway of their KEGG reaction, so a group may be only a fragment of its pathway.

1. Acetyl-CoA carboxylase (ACCOAC), EC 6.4.1.2
   Acetyl_CoA + ATP + Bicarbonate -> ADP + H + Malonyl-CoA + Phosphate  (cytosol)
   Genes: TRQ7_RS01065 and TRQ7_RS01075

Genes: TRQ7_RS01065, TRQ7_RS01075